#  3-phosphoserine aminotransferase / phosphohydroxythreonine aminotransferase (Phosphoserine aminotransferase, serC, UniProt P23721)

Organism: Escherichia coli K-12
EC: 2.6.1.52
Copies in the complex: 2

## Function
Involved in metabolic process. Catalyzes the reversible conversion of 3- phosphohydroxypyruvate to phosphoserine and of 3-hydroxy-2-oxo-4- phosphonooxybutanoate to phosphohydroxythreonine. Is involved in both pyridoxine and serine biosynthesis.

## Reactions catalysed
Phosphohydroxypyruvic acid + L-Glutamic acid => Oxoglutaric acid + DL-O-Phosphoserine
2-Oxo-3-hydroxy-4-phosphobutanoic acid + L-Glutamic acid <=> A-Ketoglutaric acid oxime + O-Phospho-4-hydroxy-L-threonine